Reactions and enzymes of one metabolic pathway
- 4-dimethylallyltryptophan synthase (EC 2.5.1.34): dimethylallyl diphosphate + L-tryptophan = diphosphate + 4-(3-methylbut-2-enyl)-L-tryptophan
   note: natural substrates
   ids: KEGG R01657,R02943; MetaCyc TRYPTOPHAN-DIMETHYLALLYLTRANSFERASE-RXN; SABIO-RK 1792; BRENDA BR47466
- 4-dimethylallyltryptophan N-methyltransferase (EC 2.1.1.261): S-adenosyl-L-methionine + 4-dimethylallyl-L-tryptophan = S-adenosyl-L-homocysteine + 4-dimethylallyl-L-abrine
   note: natural substrates
   ids: MetaCyc RXN-11386; SABIO-RK 16159; BRENDA BR50272
- no enzyme assigned: 4-prenyl-L-abrine + H2O + H+ + oxidized electron carrier = chanoclavine-I + CO2 + reduced two electron carrier
   note: The exact nature of transformation, and the number of steps, are still not known.; natural substrates, generic
   ids: MetaCyc RXN-11389
- chanoclavine-I dehydrogenase (EC 1.1.1.332): chanoclavine-I + NAD+ = chanoclavine-I aldehyde + NADH + H+
   note: natural substrates
   ids: MetaCyc RXN-13468; SABIO-RK 14853; BRENDA BR50141
Gene names in square brackets are Swiss-Prot proteins with that EC number.

Pathway: chanoclavine I aldehyde biosynthesis (MetaCyc pathway; reactions matched in BKMS-react)